NME5 (Homo sapiens): relations recorded in HumanCyc
Pathway Commons derived these pairs by rule from the database's reactions. Any PMIDs belong to those reactions, and may not test the pair.

NME5 catalyses a step that follows the step catalysed by A4GALT [PMID 10747952, 10748143, 11896312]; ABO [PMID 2121736]; AK3; AK4; ALG13; ALG5; ATP5F1A [PMID 12110673]; ATP5F1B [PMID 12110673]; ATP5F1C [PMID 12110673]; ATP5F1D [PMID 12110673]; ATP5F1E [PMID 12110673]; ATP5MC1 [PMID 12110673]; ATP5MC2 [PMID 12110673]; ATP5MC3 [PMID 12110673]; ATP5ME [PMID 12110673]; ATP5MF [PMID 12110673]; ATP5MG [PMID 12110673]; ATP5PB [PMID 12110673]; ATP5PD [PMID 12110673]; ATP5PF [PMID 12110673]; ATP5PO [PMID 12110673]; ATP6V0A1 [PMID 9572882, 9916796, 10224039, 10888887, 12628346, 18157129 and 2 more]; ATP6V0B [PMID 9572882, 9916796, 10224039, 10888887, 12628346, 18157129 and 2 more]; ATP6V0C [PMID 9572882, 9916796, 10224039, 10888887, 12628346, 18157129 and 2 more]; ATP6V0D1 [PMID 9572882, 9916796, 10224039, 10888887, 12628346, 18157129 and 2 more].
NME5 catalyses a step that follows the step catalysed by ATP6V0E1 [PMID 9572882, 9916796, 10224039, 10888887, 12628346, 18157129 and 2 more]; ATP6V1A [PMID 9572882, 9916796, 10224039, 10888887, 12628346, 18157129 and 2 more]; ATP6V1B2 [PMID 9572882, 9916796, 10224039, 10888887, 12628346, 18157129 and 2 more]; ATP6V1C1 [PMID 9572882, 9916796, 10224039, 10888887, 12628346, 18157129 and 2 more]; ATP6V1D [PMID 9572882, 9916796, 10224039, 10888887, 12628346, 18157129 and 2 more]; ATP6V1E1 [PMID 9572882, 9916796, 10224039, 10888887, 12628346, 18157129 and 2 more]; ATP6V1F [PMID 9572882, 9916796, 10224039, 10888887, 12628346, 18157129 and 2 more]; ATP6V1G1 [PMID 9572882, 9916796, 10224039, 10888887, 12628346, 18157129 and 2 more]; ATP6V1H [PMID 9572882, 9916796, 10224039, 10888887, 12628346, 18157129 and 2 more]; ATPAF1 [PMID 12110673]; ATPAF2 [PMID 12110673]; B3GALNT1 [PMID 10993897, 12023287]; B3GALT1 [PMID 9582303]; B3GALT4 [PMID 1606358, 9312075, 21519903]; B3GALT5 [PMID 3349045, 10212226, 10837462]; B3GNT2 [PMID 9892646, 35508452]; B3GNT5 [PMID 11283017]; B4GALNT1 [PMID 1601877, 1606358, 7961890]; B4GALNT3; B4GALNT4; B4GALT1 [PMID 9857011, 11947697, 12763019]; B4GALT2 [PMID 9405390]; B4GALT3 [PMID 9405390]; B4GALT4 [PMID 9792633, 35508452]; B4GALT5.
NME5 catalyses a step that follows the step catalysed by B4GALT6 [PMID 10320813]; CDK11A; DNM1; DNM1L; DNM2; DNM3; DOLK; EXT1 [PMID 9620772, 9756849]; EXT2 [PMID 9620772, 9756849]; GALNT1 [PMID 7592619, 8690719]; GALNT10; GALNT11; GALNT12; GALNT13; GALNT14; GALNT15; GALNT16; GALNT17; GALNT18; GALNT2; GALNT3; GALNT4; GALNT5; GALNT6; GALNT7.
NME5 catalyses a step that follows the step catalysed by GALNT8; GALNT9; GALNTL6; GBGT1 [PMID 23255552]; GCNT2 [PMID 8449405, 11739194]; GCNT3 [PMID 9915862, 35508452]; GNE; HAS1; HAS2; HAS3; LALBA [PMID 11947697]; LSG1; MT-ATP6 [PMID 12110673]; MT-ATP8 [PMID 12110673]; MTG1; NTPCR [PMID 17291528]; NUDT10 [PMID 12121577]; NUDT11 [PMID 12121577]; NUDT5 [PMID 27257257]; OGT [PMID 2137449]; PIGA; PIGC; PIGH; PIGP; PIGQ.
NME5 catalyses a step that follows the step catalysed by PIGY; PKLR [PMID 3126495]; PKM [PMID 1854723]; UGCG [PMID 8643456]; UGT1A4 [PMID 1898728, 12433823, 14570768]; UGT1A8 [PMID 17875670]; UGT2B11 [PMID 1352209, 2249376, 8301571, 12433823, 14570768, 14680362]; UGT8 [PMID 9125199, 25519837]; VDAC1; VDAC2; VDAC3; VPS9D1 [PMID 12110673].
NME5 catalyses a step that precedes the step catalysed by ADPGK; ATP5F1A [PMID 12110673]; ATP5F1B [PMID 12110673]; ATP5F1C [PMID 12110673]; ATP5F1D [PMID 12110673]; ATP5F1E [PMID 12110673]; ATP5MC1 [PMID 12110673]; ATP5MC2 [PMID 12110673]; ATP5MC3 [PMID 12110673]; ATP5ME [PMID 12110673]; ATP5MF [PMID 12110673]; ATP5MG [PMID 12110673]; ATP5PB [PMID 12110673]; ATP5PD [PMID 12110673]; ATP5PF [PMID 12110673]; ATP5PO [PMID 12110673]; ATP6V0A1 [PMID 9572882, 9916796, 10224039, 10888887, 12628346, 18157129 and 2 more]; ATP6V0B [PMID 9572882, 9916796, 10224039, 10888887, 12628346, 18157129 and 2 more]; ATP6V0C [PMID 9572882, 9916796, 10224039, 10888887, 12628346, 18157129 and 2 more]; ATP6V0D1 [PMID 9572882, 9916796, 10224039, 10888887, 12628346, 18157129 and 2 more]; ATP6V0E1 [PMID 9572882, 9916796, 10224039, 10888887, 12628346, 18157129 and 2 more]; ATP6V1A [PMID 9572882, 9916796, 10224039, 10888887, 12628346, 18157129 and 2 more]; ATP6V1B2 [PMID 9572882, 9916796, 10224039, 10888887, 12628346, 18157129 and 2 more]; ATP6V1C1 [PMID 9572882, 9916796, 10224039, 10888887, 12628346, 18157129 and 2 more]; ATP6V1D [PMID 9572882, 9916796, 10224039, 10888887, 12628346, 18157129 and 2 more].
NME5 catalyses a step that precedes the step catalysed by ATP6V1E1 [PMID 9572882, 9916796, 10224039, 10888887, 12628346, 18157129 and 2 more]; ATP6V1F [PMID 9572882, 9916796, 10224039, 10888887, 12628346, 18157129 and 2 more]; ATP6V1G1 [PMID 9572882, 9916796, 10224039, 10888887, 12628346, 18157129 and 2 more]; ATP6V1H [PMID 9572882, 9916796, 10224039, 10888887, 12628346, 18157129 and 2 more]; ATPAF1 [PMID 12110673]; ATPAF2 [PMID 12110673]; CANT1; CDS1 [PMID 9115637]; CDS2 [PMID 9889000]; CGAS [PMID 30007416]; CMAS; CRPPA [PMID 26923585]; DCTPP1; DNM1; DNM1L; DNM2; DNM3; DOLK; ENPP1 [PMID 1315502, 2211644, 7830796, 11771660, 12126783, 12147786 and 1 more]; ENPP3 [PMID 9344668, 10524196, 11342463]; ENTPD1 [PMID 31912, 237878, 1968061, 3511062, 4380255, 8529670 and 5 more]; ENTPD2 [PMID 31912, 237878, 1968061, 3511062, 4380255, 8981046 and 4 more]; ENTPD3 [PMID 31912, 237878, 1968061, 3511062, 4380255, 8981046 and 3 more]; ENTPD8 [PMID 31912, 237878, 1968061, 3511062, 4380255, 8981046 and 3 more]; GCH1 [PMID 2500984, 8068008].
NME5 catalyses a step that precedes the step catalysed by GUCY1A1; GUCY1A2; GUCY1B1; GUCY1B2; GUCY2C; GUCY2D; GUCY2F; ITPA; LSG1; MT-ATP6 [PMID 12110673]; MT-ATP8 [PMID 12110673]; MTG1; NPR1; NPR2; NTPCR [PMID 17291528]; PCNA [PMID 9889000]; PCYT1A [PMID 7918629]; PCYT1B; PCYT2 [PMID 9083101]; PKLR [PMID 3126495]; PKM [PMID 1854723]; PPCS [PMID 11923312]; PROKR2 [PMID 9889000]; TMEM230 [PMID 9889000]; UAP1 [PMID 8025165, 9603950].
NME5 catalyses a step that precedes the step catalysed by UGP2 [PMID 8631325]; VPS9D1 [PMID 12110673].
NME5 controls consumption of nucleoside 5'-diphosphate(3-).
NME5 controls production of nucleoside 5'-triphoshate.